iYali: Valine, leucine and isoleucine degradation
Organism: Yarrowia lipolytica
47 reactions and 21 genes.

- (2S)-2-isopropyl-3-oxosuccinate + H+ → 4-methyl-2-oxopentanoate + CO2 in the cytoplasm. 2-oxo-4-methyl-3-carboxypentanoate decarboxylation (EC 2.6.1.42), encoded by YALI0F19910g. Reaction included due to orthology and bidirectional BLAST with S. cerevisiae gene, added by getModelFromHomology
- 2-oxoglutarate + L-leucine ⇌ 4-methyl-2-oxopentanoate + L-glutamate in the cytoplasm. leucine transaminase (EC 2.6.1.42), encoded by YALI0F19910g. PMID 9748245. Reaction included due to orthology and bidirectional BLAST with S. cerevisiae gene, added by getModelFromHomology
- 2-oxoglutarate + L-isoleucine ⇌ (S)-3-methyl-2-oxopentanoate + L-glutamate in the cytoplasm. isoleucine transaminase (EC 2.6.1.42), encoded by YALI0F19910g. PMID 8798704. Reaction included due to orthology and bidirectional BLAST with S. cerevisiae gene, added by getModelFromHomology
- 2-oxoglutarate + L-valine ⇌ 3-methyl-2-oxobutanoate + L-glutamate in the cytoplasm. valine transaminase (EC 2.6.1.42), encoded by YALI0F19910g. PMID 9748245. Reaction included due to orthology and bidirectional BLAST with S. cerevisiae gene, added by getModelFromHomology
- (2S)-2-isopropyl-3-oxosuccinate + H+ → 4-methyl-2-oxopentanoate + CO2 in the mitochondrion. 2-oxo-4-methyl-3-carboxypentanoate decarboxylation (EC 2.6.1.42), encoded by YALI0D01265g. Reaction included due to orthology and bidirectional BLAST with S. cerevisiae gene, added by getModelFromHomology
- 2-oxoglutarate + L-leucine ⇌ 4-methyl-2-oxopentanoate + L-glutamate in the mitochondrion. leucine transaminase (EC 2.6.1.42), encoded by YALI0D01265g. PMID 8798704. Reaction included due to orthology and bidirectional BLAST with S. cerevisiae gene, added by getModelFromHomology
- 4-methyl-2-oxopentanoate + CoA + NAD → 3-methylbutanoyl-CoA + CO2 + NADH in the mitochondrion. 4-methyl-2-oxopentanoate dehydrogenase (EC 1.2.1.-), encoded by YALI0D08690g and YALI0F05038g and YALI0D20768g and YALI0D23815g. Manual curation from iYali4
- 3-methylbutanoyl-CoA + FAD → 3-methylcrotonyl-CoA + FADH2 in the mitochondrion. 3-methylbutanoyl-CoA dehydrogenase; (EC 1.3.8.4), encoded by YALI0D12573g. Manual curation from iYali4
- 3-methylcrotonyl-CoA + ATP + bicarbonate → 3-methylglutaconyl-CoA + ADP + phosphate in the mitochondrion. 3-methylcrotonyl-CoA carboxylase (EC 6.4.1.4), encoded by YALI0B14619g. Manual curation from iYali4
- 3-methylglutaconyl-CoA + H2O → 3-hydroxy-3-methylglutaryl-CoA in the mitochondrion. 3-methylglutaconyl-CoA dehydratase (EC 4.2.1.18), no gene assigned. Manual curation from iYali4
- 2-oxoglutarate + L-isoleucine ⇌ (S)-3-methyl-2-oxopentanoate + L-glutamate in the mitochondrion. isoleucine transaminase (EC 2.6.1.42), encoded by YALI0D01265g. PMID 8798704. Reaction included due to orthology and bidirectional BLAST with S. cerevisiae gene, added by getModelFromHomology
- (S)-3-methyl-2-oxopentanoate + CoA + NAD → (S)-2-methylbutanoyl-CoA + CO2 + NADH in the mitochondrion. (S)3-methyl-2-oxopentanoate dehydrogenase (EC 1.2.1.-), encoded by YALI0D08690g and YALI0F05038g and YALI0D20768g and YALI0D23815g. Manual curation from iYali4
- 2-oxoglutarate + L-valine ⇌ 3-methyl-2-oxobutanoate + L-glutamate in the mitochondrion. valine transaminase, mitochondiral (EC 2.6.1.42), encoded by YALI0D01265g. PMID 9748245. Reaction included due to orthology and bidirectional BLAST with S. cerevisiae gene, added by getModelFromHomology
- 3-methyl-2-oxobutanoate + CoA + NAD → 2-methylpropanoyl-CoA + CO2 + NADH in the mitochondrion. 3-methyl-2-oxopentanoate dehydrogenase (EC 1.2.1.-), encoded by YALI0D08690g and YALI0F05038g and YALI0D20768g and YALI0D23815g. Manual curation from iYali4
- 3-oxooctadecanoyl-CoA + CoA → acetyl-CoA + palmitoyl-CoA in the peroxisome. acetyl-CoA C-acyltransferase (palmitoyl-CoA) (EC 2.3.1.16), encoded by YALI0E18568g. Reaction included due to orthology and bidirectional BLAST with S. cerevisiae gene, added by getModelFromHomology
- 3-oxohexacosanoyl-CoA + CoA → acetyl-CoA + tetracosanoyl-CoA in the peroxisome. acetyl-CoA C-acyltransferase (tetracosanoyl-CoA) (EC 2.3.1.16), encoded by YALI0E18568g. Reaction included due to orthology and bidirectional BLAST with S. cerevisiae gene, added by getModelFromHomology
- 3-oxopalmitoyl-CoA + CoA → acetyl-CoA + myristoyl-CoA in the peroxisome. acetyl-CoA C-acyltransferase (myristoyl-CoA) (EC 2.3.1.16), encoded by YALI0E18568g. Reaction included due to orthology and bidirectional BLAST with S. cerevisiae gene, added by getModelFromHomology
- 2 acetyl-CoA → acetoacetyl-CoA + CoA in the cytoplasm. acetyl-CoA C-acetyltransferase (EC 2.3.1.9), encoded by YALI0B08536g or YALI0E11099g.
- acetoacetyl-CoA + acetyl-CoA + H2O → 3-hydroxy-3-methylglutaryl-CoA + CoA + H+ in the cytoplasm. hydroxymethylglutaryl CoA synthase (EC 2.3.3.10), encoded by YALI0F30481g. Reaction included due to orthology and bidirectional BLAST with S. cerevisiae gene, added by getModelFromHomology
- 3-oxotetradecanoyl-CoA + CoA → acetyl-CoA + lauroyl-CoA in the peroxisome. acetyl-CoA C-acyltransferase (lauroyl-CoA) (EC 2.3.1.16), encoded by YALI0E18568g. Reaction included due to orthology and bidirectional BLAST with S. cerevisiae gene, added by getModelFromHomology
- 3-oxodecanoyl-CoA + CoA → acetyl-CoA + octanoyl-CoA in the peroxisome. acetyl-CoA C-acyltransferase (octanoyl-CoA) (EC 2.3.1.16), encoded by YALI0E18568g. Reaction included due to orthology and bidirectional BLAST with S. cerevisiae gene, added by getModelFromHomology
- 3-oxolauroyl-CoA + CoA → acetyl-CoA + decanoyl-CoA in the peroxisome. acetyl-CoA C-acyltransferase (decanoyl-CoA) (EC 2.3.1.16), encoded by YALI0E18568g. Reaction included due to orthology and bidirectional BLAST with S. cerevisiae gene, added by getModelFromHomology
- L-glycine + NAD + THF → 5,10-methylenetetrahydrofolate + ammonium + CO2 + NADH in the mitochondrion. glycine cleavage system (EC 1.4.4.2, 1.8.1.4, 2.1.2.10), encoded by YALI0E00242g and YALI0F02849g and YALI0D20768g and YALI0A09856g. Reaction included due to orthology and bidirectional BLAST with S. cerevisiae gene, added by getModelFromHomology, manual curated grRules
- CoA + NAD + pyruvate → acetyl-CoA + CO2 + NADH in the mitochondrion. pyruvate dehydrogenase (EC 1.2.4.1, 1.8.1.4, 2.3.1.12), encoded by YALI0E27005g and YALI0F20702g and YALI0D20768g and YALI0B09845g and YALI0D23683g. PMID 8433986. Reaction included due to orthology and bidirectional BLAST with S. cerevisiae gene, added by getModelFromHomology, manual curated grRules
- 2 acetyl-CoA → acetoacetyl-CoA + CoA in the mitochondrion. acetyl-CoA C-acetyltransferase (EC 2.3.1.9), encoded by YALI0B08536g or YALI0E11099g.
- acetoacetyl-CoA + acetyl-CoA + H2O → 3-hydroxy-3-methylglutaryl-CoA + CoA + H+ in the mitochondrion. hydroxymethylglutaryl CoA synthase (EC 2.3.3.10), encoded by YALI0F30481g. Reaction included due to orthology and bidirectional BLAST with S. cerevisiae gene, added by getModelFromHomology
- 5,10-methenyl-THF + H2O → 5-formyltetrahydrofolic acid + H+ in the mitochondrion. tetrahydrofolate aminomethyltransferase (EC 1.4.4.2, 1.8.1.4, 2.1.2.10), encoded by YALI0E00242g and YALI0F02849g and YALI0D20768g and YALI0A09856g. Reaction included due to orthology and bidirectional BLAST with S. cerevisiae gene, added by getModelFromHomology, manual curated grRules
- CoA + acetoacetyl-CoA → 2 acetyl-CoA in the peroxisome. acetyl-CoA C-acyltransferase (acetyl-CoA) (EC 2.3.1.16), encoded by YALI0E18568g. PMID 12697341. Reaction included due to orthology and bidirectional BLAST with S. cerevisiae gene, added by getModelFromHomology
- CoA + 3-oxohexanoyl-CoA → acetyl-CoA + butanoyl-CoA in the peroxisome. acetyl-CoA C-acyltransferase (butanoyl-CoA) (EC 2.3.1.16), encoded by YALI0E18568g. PMID 12697341. Reaction included due to orthology and bidirectional BLAST with S. cerevisiae gene, added by getModelFromHomology
- CoA + 3-oxooctanoyl-CoA → acetyl-CoA + hexanoyl-CoA in the peroxisome. acetyl-CoA C-acyltransferase (hexanoyl-CoA) (EC 2.3.1.16), encoded by YALI0E18568g. PMID 12697341. Reaction included due to orthology and bidirectional BLAST with S. cerevisiae gene, added by getModelFromHomology
- CoA + 3-oxoicosanoyl-CoA → acetyl-CoA + stearoyl-CoA in the peroxisome. acetyl-CoA C-acyltransferase (stearoyl-CoA) (EC 2.3.1.16), encoded by YALI0E18568g. PMID 12697341. Reaction included due to orthology and bidirectional BLAST with S. cerevisiae gene, added by getModelFromHomology
- CoA + 3-oxodocosanoyl-CoA → acetyl-CoA + icosanoyl-CoA in the peroxisome. acetyl-CoA C-acyltransferase (icosanoyl-CoA) (EC 2.3.1.16), encoded by YALI0E18568g. PMID 12697341. Reaction included due to orthology and bidirectional BLAST with S. cerevisiae gene, added by getModelFromHomology
- CoA + 3-oxotetracosanoyl-CoA → acetyl-CoA + docosanoyl-CoA in the peroxisome. acetyl-CoA C-acyltransferase (docosanoyl-CoA) (EC 2.3.1.16), encoded by YALI0E18568g. PMID 12697341. Reaction included due to orthology and bidirectional BLAST with S. cerevisiae gene, added by getModelFromHomology
- CoA + 3-oxo-cis-hexadec-9-enoyl-CoA → acetyl-CoA + cis-tetradec-7-enoyl-CoA in the peroxisome. acetyl-CoA C-acyltransferase (cis-tetradec-7-enoyl-CoA) (EC 2.3.1.16), encoded by YALI0E18568g. PMID 12697341. Reaction included due to orthology and bidirectional BLAST with S. cerevisiae gene, added by getModelFromHomology
- CoA + 3-oxo-cis-tetradec-7-enoyl-CoA → acetyl-CoA + cis-dodec-5-enoyl-CoA in the peroxisome. acetyl-CoA C-acyltransferase (cis-dodec-5-enoyl-CoA) (EC 2.3.1.16), encoded by YALI0E18568g. PMID 12697341. Reaction included due to orthology and bidirectional BLAST with S. cerevisiae gene, added by getModelFromHomology
- CoA + 3-oxo-cis-dodec-5-enoyl-CoA → acetyl-CoA + cis-dec-3-enoyl-CoA in the peroxisome. acetyl-CoA C-acyltransferase (cis-dec-3-enoyl-CoA) (EC 2.3.1.16), encoded by YALI0E18568g. PMID 12697341. Reaction included due to orthology and bidirectional BLAST with S. cerevisiae gene, added by getModelFromHomology
- CoA + 3-oxo-cis-octadec-9-enoyl-CoA → acetyl-CoA + cis-hexadec-7-enoyl-CoA in the peroxisome. acetyl-CoA C-acyltransferase (cis-hexadec-7-enoyl-CoA) (EC 2.3.1.16), encoded by YALI0E18568g. PMID 12697341. Reaction included due to orthology and bidirectional BLAST with S. cerevisiae gene, added by getModelFromHomology
- CoA + 3-oxo-cis-hexadec-7-enoyl-CoA → acetyl-CoA + cis-tetradec-5-enoyl-CoA in the peroxisome. acetyl-CoA C-acyltransferase (cis-tetradec-5-enoyl-CoA) (EC 2.3.1.16), encoded by YALI0E18568g. PMID 12697341. Reaction included due to orthology and bidirectional BLAST with S. cerevisiae gene, added by getModelFromHomology
- CoA + 3-oxo-cis-tetradec-5-enoyl-CoA → acetyl-CoA + cis-dodec-3-enoyl-CoA in the peroxisome. acetyl-CoA C-acyltransferase (cis-dodec-3-enoyl-CoA) (EC 2.3.1.16), encoded by YALI0E18568g. PMID 12697341. Reaction included due to orthology and bidirectional BLAST with S. cerevisiae gene, added by getModelFromHomology
- H+ + L-glycine + lipoamide → CO2 + S(8)-aminomethyldihydrolipoamide in the mitochondrion. glycine-cleavage complex (lipoamide) (EC 1.4.4.2, 1.8.1.4, 2.1.2.10), encoded by YALI0E00242g and YALI0F02849g and YALI0D20768g and YALI0A09856g. Reaction included due to orthology and bidirectional BLAST with S. cerevisiae gene, added by getModelFromHomology, manual curated grRules
- S(8)-aminomethyldihydrolipoamide + THF → 5,10-methylenetetrahydrofolate + ammonium + dihydrolipoamide in the mitochondrion. glycine-cleavage system (lipoamide) (EC 1.4.4.2, 1.8.1.4, 2.1.2.10), encoded by YALI0E00242g and YALI0F02849g and YALI0D20768g and YALI0A09856g. Reaction included due to orthology and bidirectional BLAST with S. cerevisiae gene, added by getModelFromHomology, manual curated grRules
- dihydrolipoamide + NAD → H+ + lipoamide + NADH in the mitochondrion. glycine-cleavage complex (lipoamide) (EC 1.2.4.2, 1.4.4.2, 1.8.1.4, 2.1.2.10, 2.3.1.61), encoded by YALI0E00242g and YALI0F02849g and YALI0D20768g and YALI0A09856g. Reaction included due to orthology and bidirectional BLAST with S. cerevisiae gene, added by getModelFromHomology, manual curated grRules
- 2-oxoglutarate + H+ + lipoamide → CO2 + S(8)-succinyldihydrolipoamide in the mitochondrion. oxoglutarate dehydrogenase (lipoamide) (EC 1.2.4.2, 1.8.1.4, 2.3.1.61), encoded by YALI0E16929g and YALI0D20768g and YALI0E33517g. PMID 10224250. Reaction included due to bidirectional BLAST with S. cerevisiae gene, added by getModelFromHomology
- CoA + S(8)-succinyldihydrolipoamide → dihydrolipoamide + succinyl-CoA in the mitochondrion. oxoglutarate dehydrogenase (dihydrolipoamide S-succinyltransferase) (EC 1.2.4.2, 1.8.1.4, 2.3.1.61), encoded by YALI0E16929g and YALI0D20768g and YALI0E33517g. PMID 2178788. Reaction included due to bidirectional BLAST with S. cerevisiae gene, added by getModelFromHomology
- H+ + L-glycine + lipoylprotein → CO2 + S(8)-aminomethyldihydrolipoylprotein in the mitochondrion. glycine-cleavage complex (lipoylprotein) (EC 1.4.4.2, 1.8.1.4, 2.1.2.10), encoded by YALI0E00242g and YALI0F02849g and YALI0D20768g and YALI0A09856g. Reaction included due to orthology and bidirectional BLAST with S. cerevisiae gene, added by getModelFromHomology, manual curated grRules
- S(8)-aminomethyldihydrolipoylprotein + THF → 5,10-methylenetetrahydrofolate + ammonium + dihydrolipoylprotein in the mitochondrion. glycine-cleavage complex (lipoylprotein) (EC 1.4.4.2, 1.8.1.4, 2.1.2.10), encoded by YALI0E00242g and YALI0F02849g and YALI0D20768g and YALI0A09856g. Reaction included due to orthology and bidirectional BLAST with S. cerevisiae gene, added by getModelFromHomology, manual curated grRules
- dihydrolipoylprotein + NAD → H+ + lipoylprotein + NADH in the mitochondrion. glycine-cleavage complex (lipoylprotein) (EC 1.4.4.2, 1.8.1.4, 2.1.2.10), encoded by YALI0E00242g and YALI0F02849g and YALI0D20768g and YALI0A09856g. Reaction included due to orthology and bidirectional BLAST with S. cerevisiae gene, added by getModelFromHomology, manual curated grRules

Genes: YALI0F19910g, YALI0D01265g, YALI0E18568g, YALI0B08536g, YALI0E11099g, YALI0E00242g, YALI0F02849g, YALI0D20768g, YALI0A09856g, YALI0F30481g, YALI0E16929g, YALI0E33517g, YALI0E27005g, YALI0F20702g, YALI0B09845g, YALI0D23683g, YALI0D08690g, YALI0F05038g, YALI0D23815g, YALI0D12573g, YALI0B14619g